Organism: Dichelobacter nodosus (strain VCS1703A)

Sub-pathway: D-alanine from L-alanine
Step 1 of 1: Alanine racemase, gene alr (DNO_0325), UniProt A5EW54, EC 5.1.1.1
  L-alanine = D-alanine [RHEA:20249]
  Cofactors: pyridoxal 5'-phosphate
  Evidence for the pathway: by sequence model

Pathway: D-alanine biosynthesis (amino-acid biosynthesis) in Dichelobacter nodosus (strain VCS1703A).
